Organism: Mus musculus
Source: CORUM
Purification: coimmunoprecipitation;  two hybrid
Reference: PMID 12614612

Subunits (6):
- Orc1 (origin recognition complex, subunit 1): Origin recognition complex subunit 1
- Orc2 (origin recognition complex, subunit 2): Origin recognition complex subunit 2
- Orc3 (origin recognition complex, subunit 3): Origin recognition complex subunit 3 
- Orc4 (origin recognition complex, subunit 4): Origin recognition complex subunit 4
- Orc5 (origin recognition complex, subunit 5): Origin recognition complex subunit 5
- Orc6 (origin recognition complex, subunit 6): Origin recognition complex subunit 6

Complex: ORC complex (origin recognition complex)
Functions: pre-replicative complex assembly involved in nuclear cell cycle DNA replication; DNA replication origin binding; ATP binding; chromosome
